Free Radicals
Bos taurus, Comparative Toxicogenomics Database, MeSH D005609

Interactions in context:
- CAT protein inhibits the reaction [Tobacco Smoke Pollution results in increased abundance of Free Radicals] (PMID 21239512)
